A pathway curated in 818 organisms.

Members:
- Elongation factor P, 711 proteins
- Elongation factor protein EfpL, 98 proteins
- Elongation factor G, mitochondrial, 56 proteins
- Elongation factor Ts, mitochondrial, 24 proteins
- Elongation factor Tu, mitochondrial (EC 3.6.5.3), 12 proteins: GTP + H2O = GDP + phosphate + H(+)
- Elongation factor 3 (EC 3.6.4.-), 11 proteins: ATP + H2O = ADP + phosphate + H(+)
- Elongation factor P 1, 10 proteins
- Elongation factor P 2, 10 proteins
- Elongation factor G, mitochondrial (EC 3.6.5.-), 9 proteins: GTP + H2O = GDP + phosphate + H(+)
- Elongation factor 2 (EC 3.6.5.-), 4 proteins: GTP + H2O = GDP + phosphate + H(+)
- Elongation factor 1-alpha, 3 proteins
- Elongation factor G, chloroplastic, 3 proteins
- Elongation factor 1-gamma 1, 1 protein
- Elongation factor 1-beta, 1 protein
- Elongation factor 3B (EC 3.6.4.-), 1 protein: ATP + H2O = ADP + phosphate + H(+)
- Elongation factor 1-gamma 2, 1 protein
- Elongation factor 3A (EC 3.6.4.-), 1 protein: ATP + H2O = ADP + phosphate + H(+)
- Elongation factor G-1, mitochondrial, 1 protein
- Elongation factor G-2, mitochondrial, 1 protein
- Elongation factor G-1, chloroplastic, 1 protein
- Elongation factor G-2, chloroplastic, 1 protein

Pathway: polypeptide chain elongation (protein biosynthesis).
